Schematic diagram shows pathways involved in interleukin-1B (IL-1B)–mediated cardiomyocyte apoptosis in vitro
Pathways Involved in Interleukin-1β–Mediated Murine Cardiomyocyte Apoptosis. Yi Shen, et al. Tex Heart Inst J. 2015 Apr;42(2):109-116. PMC4382874, F5

Schematic diagram shows pathways involved in interleukin-1β (IL-1β)–mediated cardiomyocyte apoptosis in vitro. Interleukin-1β signaling induced the release of cytochrome c from the mitochondria into cytosol and induced the activation of caspase 3 to trigger the caspase-dependent apoptotic pathway in the cardiomyocytes. Interleukin-1β signaling also induced the activation of caspase-independent apoptotic pathways through the upregulation of endonuclease G (Endo G) and high-temperature-requirement protein A2 (HtrA2/Omi) expression. Simultaneously, IL-1β signaling mediated the inhibition of survivin and X-linked inhibitor of apoptosis protein (XIAP), members of the inhibitor of apoptosis proteins family, to attenuate anti-apoptotic effects during cardiomyocyte apoptosis.

Automatic matches of the figure's words to Homo sapiens gene names (unchecked): CASP2, CASP1, CASP4, CASP6, HTRA2, CASP3, CASP14, CASP9, CASP8, ENDOG, IL18, CASP7, CASP5, CASP12, BIRC5, CASP10
